Organism: Mus musculus
Source: miRTarBase
Content: experimentally tested microRNA to target interactions; genes are those of the organism named

Weak evidence from HITS-CLIP聽, PMID 24038734 (1):
Timp3

microRNA: hsa-miR-4660
